# tsc1

Organism: Schizosaccharomyces pombe
Source: Gene Ontology annotations (PomBase)

Regulated targets (1):
- rhb1 (SPBC428.16c), Rheb GTPase Rhb1: target of GTPase activator activity, author statement, during or as part of negative regulation of TORC1 signaling

Regulator gene: SPAC22F3.13, Rheb GAP, hamartin Tsc1
